Reaction: NADH + acetyl-CoA + FADH2 + C14:2 fatty acyl-coa, derived from C18:3 = FAD + C16:2 fatty acyl-coa, derived from C18:2 + CoA + NAD(+) + H2O
Not balanced or not checked.

The same reaction in each source database:
- BiGG: Acetyl-CoA + Flavin adenine dinucleotide reduced + H+ + Nicotinamide adenine dinucleotide - reduced + C14:2 fatty acyl-coa, derived from C18:3 = Coenzyme A + Flavin adenine dinucleotide oxidized + H2O H2O + Nicotinamide adenine dinucleotide + C16:2 fatty acyl-coa, derived from C18:2

Names: Beta oxidation of fatty acid

Source identifiers: BiGG FAOXC162_7Z_10Zm
MetaNetX MNXR99305
